PSMF1
Organism: Homo sapiens

Complexes listed under this subunit:
PSMF1 x2 [PDB; PDB:2vt8, PDB:4ouh]